Zhuang2011 - Ecoli FBA with membrane economics (BioModels MODEL1105030000): Cofactor and Prosthetic Group Biosynthesis
Organism: Escherichia coli
162 reactions and 139 genes.

- chorismate + L-Glutamine → 4-amino-4-deoxychorismate + L-Glutamate in the cytoplasm. 4 amino 4 deoxychorismate synthase (EC 2.6.1.85), encoded by pabA and pabB.
- 4-amino-4-deoxychorismate → 4-Aminobenzoate + H + Pyruvate in the cytoplasm. 4 aminobenzoate synthase (EC 4.1.3.38), encoded by pabC.
- 4-Aminobenzoate + 6-hydroxymethyl-dihydropterin-pyrophosphate → Dihydropteroate + Diphosphate in the cytoplasm. dihydropteroate synthase (EC 2.5.1.15), encoded by folP.
- ATP + Dihydropteroate + L-Glutamate → ADP + 7-8-Dihydrofolate + H + Phosphate in the cytoplasm. dihydrofolate synthase (EC 6.3.2.12, 6.3.2.17), encoded by folC.
- 7-8-Dihydrofolate + H + Nicotinamide-adenine-dinucleotide-phosphate--reduced ⇌ Nicotinamide-adenine-dinucleotide-phosphate + 5-6-7-8-Tetrahydrofolate in the cytoplasm. dihydrofolate reductase (EC 1.5.1.3), encoded by folM or folA.
- Oxidized-glutathione + H + Nicotinamide-adenine-dinucleotide-phosphate--reduced ⇌ 2 Reduced-glutathione + Nicotinamide-adenine-dinucleotide-phosphate in the cytoplasm. glutathione oxidoreductase (EC 1.8.1.7), encoded by gor.
- Formaldehyde + Reduced-glutathione ⇌ hydroxymethylglutathione in the cytoplasm. formaldehyde glutathione ligase spontaneous (EC 4.4.1.22), spontaneous (no gene).
- hydroxymethylglutathione + Nicotinamide-adenine-dinucleotide ⇌ S-Formylglutathione + H + Nicotinamide-adenine-dinucleotide--reduced in the cytoplasm. formaldehyde dehydrogenase (EC 1.1.1, 1.1.1.284), encoded by frmA.
- S-Formylglutathione + H2O → Formate + Reduced-glutathione + H in the cytoplasm. S Formylglutathione hydralase (EC 3.1.2.12), encoded by frmB or yeiG.
- d-biotin-d-sulfoxide + H + Nicotinamide-adenine-dinucleotide--reduced → Biotin + H2O + Nicotinamide-adenine-dinucleotide in the cytoplasm. Biotin sulfoxide reductase, encoded by bisC.
- 5-amino-1-5-phospho-D-ribosyl-imidazole + H2O + Nicotinamide-adenine-dinucleotide → 4-Amino-2-methyl-5-phosphomethylpyrimidine + 2 Formate + 3 H + Nicotinamide-adenine-dinucleotide--reduced in the cytoplasm. 4 amino 2 methyl 5 phosphomethylpyrimidine synthetase, encoded by thiC.
- 4-Amino-2-methyl-5-phosphomethylpyrimidine + ATP → 2-Methyl-4-amino-5-hydroxymethylpyrimidine-diphosphate + ADP in the cytoplasm. phosphomethylpyrimidine kinase (EC 2.7.4.7), encoded by thiD.
- 2-Methyl-4-amino-5-hydroxymethylpyrimidine-diphosphate + H2O → 4-Amino-2-methyl-5-phosphomethylpyrimidine + H + Phosphate in the cytoplasm. 2 Methyl 4 amino 5 hydroxymethylpyrimidine diphosphatase, encoded by cof or nudJ.
- 2-Methyl-4-amino-5-hydroxymethylpyrimidine-diphosphate + 4-Methyl-5-2-phosphoethyl-thiazole + H → Diphosphate + Thiamin-monophosphate in the cytoplasm. thiamine phosphate diphosphorylase (EC 2.5.1.3), encoded by thiE.
- ATP + Thiamin-monophosphate → ADP + Thiamine-diphosphate in the cytoplasm. thiamine phosphate kinase (EC 2.7.4.16), encoded by thiL.
- 2-Oxoglutarate + H + Thiamine-diphosphate → CO2 + Succinate-semialdehyde-thiamin-diphosphate-anion in the cytoplasm. 2 oxoglutarate decarboxylase (EC 4.1.1.71), encoded by menD.
- Isochorismate + Succinate-semialdehyde-thiamin-diphosphate-anion → 2-Succinyl-6-hydroxy-2-4-cyclohexadiene-1-carboxylate + Pyruvate + Thiamine-diphosphate in the cytoplasm. 2 succinyl 6 hydroxy 2 4 cyclohexadiene 1 carboxylate synthase, encoded by menD.
- 2-Succinyl-6-hydroxy-2-4-cyclohexadiene-1-carboxylate → H2O + o-Succinylbenzoate in the cytoplasm. O succinylbenzoate CoA synthase (EC 4.2.1.113), encoded by menC.
- ATP + Coenzyme-A + o-Succinylbenzoate → AMP + Diphosphate + O-Succinylbenzoyl-CoA in the cytoplasm. o succinylbenzoate CoA ligase (EC 6.2.1.26), encoded by menE.
- O-Succinylbenzoyl-CoA → Coenzyme-A + 1-4-Dihydroxy-2-naphthoate in the cytoplasm. naphthoate synthase (EC 4.1.3.36), encoded by menB.
- apoprotein-acyl-carrier-protein + Coenzyme-A → acyl-carrier-protein + H + Adenosine-3-5-bisphosphate in the cytoplasm. acyl carrier protein synthase (EC 2.7.8.7), encoded by acpS or acpT.
- L-Alanine + H + Pimeloyl-CoA ⇌ 8-Amino-7-oxononanoate + CO2 + Coenzyme-A in the cytoplasm. 8 amino 7 oxononanoate synthase (EC 2.3.1.47), encoded by bioF.
- 8-Amino-7-oxononanoate + S-Adenosyl-L-methionine ⇌ S-Adenosyl-4-methylthio-2-oxobutanoate + 7-8-Diaminononanoate in the cytoplasm. adenosylmethionine 8 amino 7 oxononanoate transaminase (EC 2.6.1.62), encoded by bioA.
- ATP + CO2 + 7-8-Diaminononanoate → ADP + Dethiobiotin + 3 H + Phosphate in the cytoplasm. dethiobiotin synthase (EC 6.3.3.3), encoded by bioD.
- S-Adenosyl-L-methionine + Dethiobiotin + Sulfur → Biotin + 5-Deoxyadenosine + H + L-Methionine in the cytoplasm. Biotin synthase (EC 2.8.1.6), encoded by bioB.
- 5-Deoxyadenosine + H2O → 5-deoxyribose + Adenine in the cytoplasm. 5 deoxyadenosine nuclosidase, encoded by mtn.
- 1-4-Dihydroxy-2-naphthoate + H + all-trans-Octaprenyl-diphosphate → 2-Demethylmenaquinol-8 + CO2 + Diphosphate in the cytoplasm. 1 4 dihydroxy 2 naphthoate octaprenyltransferase (EC 2.5.1.74), encoded by menA.
- 2-Demethylmenaquinol-8 + S-Adenosyl-L-methionine → S-Adenosyl-L-homocysteine + H + Menaquinol-8 in the cytoplasm. S adenosylmethione2 demthylmenaquinole methyltransferase menaquinone 8 (EC 2.1.1.163), encoded by ubiE.
- Glyceraldehyde-3-phosphate + H + Pyruvate → CO2 + 1-deoxy-D-xylulose-5-phosphate in the cytoplasm. 1 deoxy D xylulose 5 phosphate synthase (EC 2.2.1.7), encoded by dxs.
- 1-deoxy-D-xylulose-5-phosphate + H + Nicotinamide-adenine-dinucleotide-phosphate--reduced → 2-C-methyl-D-erythritol-4-phosphate + Nicotinamide-adenine-dinucleotide-phosphate in the cytoplasm. 1 deoxy D xylulose reductoisomerase (EC 1.1.1.267), encoded by dxr.
- 2-C-methyl-D-erythritol-4-phosphate + CTP + H → 4-cytidine-5-diphospho-2-C-methyl-D-erythritol + Diphosphate in the cytoplasm. 2 C methyl D erythritol 4 phosphate cytidylyltransferase (EC 2.7.7.60), encoded by ispD.
- 4-cytidine-5-diphospho-2-C-methyl-D-erythritol + ATP → 2-phospho-4-cytidine-5-diphospho-2-C-methyl-D-erythritol + ADP + H in the cytoplasm. 4 cytidine 5 diphospho 2 C methyl D erythritol kinase (EC 2.7.1.148), encoded by ispE.
- 2-phospho-4-cytidine-5-diphospho-2-C-methyl-D-erythritol → 2-C-methyl-D-erythritol-2-4-cyclodiphosphate + CMP in the cytoplasm. 2 C methyl D erythritol 2 4 cyclodiphosphate synthase (EC 4.6.1.12), encoded by ispF.
- 2-C-methyl-D-erythritol-2-4-cyclodiphosphate + Nicotinamide-adenine-dinucleotide--reduced → 1-hydroxy-2-methyl-2-E-butenyl-4-diphosphate + H2O + Nicotinamide-adenine-dinucleotide in the cytoplasm. 2C methyl D erythritol 2 4 cyclodiphosphate dehydratase, encoded by ispG.
- 1-hydroxy-2-methyl-2-E-butenyl-4-diphosphate + H + Nicotinamide-adenine-dinucleotide--reduced → Dimethylallyl-diphosphate + H2O + Nicotinamide-adenine-dinucleotide in the cytoplasm. 1 hydroxy 2 methyl 2 E butenyl 4 diphosphate reductase dmpp (EC 1.17.1.2), encoded by ispH.
- Dimethylallyl-diphosphate + Isopentenyl-diphosphate → Geranyl-diphosphate + Diphosphate in the cytoplasm. dimethylallyltranstransferase (EC 2.5.1.1), encoded by ispA.
- Geranyl-diphosphate + Isopentenyl-diphosphate → Farnesyl-diphosphate + Diphosphate in the cytoplasm. geranyltranstransferase (EC 2.5.1.10), encoded by ispA.
- Farnesyl-diphosphate + H2O + Protoheme → Heme-O + Diphosphate in the cytoplasm. Heme O synthase (EC 2.5.1.-), encoded by cyoE.
- Farnesyl-diphosphate + 5 Isopentenyl-diphosphate → all-trans-Octaprenyl-diphosphate + 5 Diphosphate in the cytoplasm. Octaprenyl pyrophosphate synthase (EC 2.5.1.90), encoded by ispB.
- 4-Hydroxybenzoate + all-trans-Octaprenyl-diphosphate → 3-Octaprenyl-4-hydroxybenzoate + Diphosphate in the cytoplasm. Hydroxybenzoate octaprenyltransferase (EC 2.5.1.39), encoded by ubiA.
- 3-Octaprenyl-4-hydroxybenzoate + H → 2-Octaprenylphenol + CO2 in the cytoplasm. Octaprenyl hydroxybenzoate decarboxylase (EC 4.1.1.98), encoded by ubiD or ubiX.
- 2-Octaprenylphenol + 0.5 O2 → 2-Octaprenyl-6-hydroxyphenol in the cytoplasm. 2 Octaprenylphenol hydroxylase, encoded by ubiB.
- 2-Octaprenyl-6-hydroxyphenol + S-Adenosyl-L-methionine → 2-Octaprenyl-6-methoxyphenol + S-Adenosyl-L-homocysteine + H in the cytoplasm. 2 octaprenyl 6 hydroxyphenol methylase (EC 2.1.1.222), encoded by ubiG.
- 2-Octaprenyl-6-methoxyphenol + 0.5 O2 → 2-Octaprenyl-6-methoxy-1-4-benzoquinol in the cytoplasm. 2 octaprenyl 6 methoxyphenol hydroxylase, encoded by ubiH.
- 2-Octaprenyl-6-methoxy-1-4-benzoquinol + S-Adenosyl-L-methionine → 2-Octaprenyl-3-methyl-6-methoxy-1-4-benzoquinol + S-Adenosyl-L-homocysteine + H in the cytoplasm. 2 Octaprenyl 6 methoxy benzoquinol methylase (EC 2.1.1.201), encoded by ubiE.
- 2-Octaprenyl-3-methyl-6-methoxy-1-4-benzoquinol + 0.5 O2 → 2-Octaprenyl-3-methyl-5-hydroxy-6-methoxy-1-4-benzoquinol in the cytoplasm. 2 Octaprenyl 3 methyl 6 methoxy 1 4 benzoquinol hydroxylase, encoded by ubiF.
- 2-Octaprenyl-3-methyl-5-hydroxy-6-methoxy-1-4-benzoquinol + S-Adenosyl-L-methionine → S-Adenosyl-L-homocysteine + H + Ubiquinol-8 in the cytoplasm. 3 Dimethylubiquinonol 3 methyltransferase (EC 2.1.1.64), encoded by ubiG.
- 2-Octaprenyl-3-methyl-6-methoxy-1-4-benzoquinol + 2 ATP + 3 H2O + Nicotinamide-adenine-dinucleotide → 2-Octaprenyl-3-methyl-5-hydroxy-6-methoxy-1-4-benzoquinol + 2 ADP + 3 H + Nicotinamide-adenine-dinucleotide--reduced + 2 Phosphate in the cytoplasm. 2 Octaprenyl 3 methyl 6 methoxy 1 4 benzoquinol hydroxylase anaerobic, no gene assigned.
- 2-3-Dihydro-2-3-dihydroxybenzoate + Nicotinamide-adenine-dinucleotide ⇌ 2-3-Dihydroxybenzoate + H + Nicotinamide-adenine-dinucleotide--reduced in the cytoplasm. 2 3 dihydro 2 3 dihydroxybenzoate dehydrogenase (EC 1.3.1.28), encoded by entA.
- 2-3-Dihydroxybenzoate + ATP + H → 2-3-Dihydroxybenzoyl-adenylate + Diphosphate in the cytoplasm. 2 3 dihydroxybenzoate adenylate synthase (EC 2.7.7.58), encoded by entE.
- 3 2-3-Dihydroxybenzoyl-adenylate + 3 L-seryl-AMP → 6 AMP + Enterochelin + 9 H in the cytoplasm. enterochelin synthase, encoded by entD.
- D-Erythrose-4-phosphate + H2O + Nicotinamide-adenine-dinucleotide ⇌ 4-Phospho-D-erythronate + 2 H + Nicotinamide-adenine-dinucleotide--reduced in the cytoplasm. Erythrose 4 phosphate dehydrogenase (EC 1.2.1.72), encoded by epd.
- 4-Phospho-D-erythronate + Nicotinamide-adenine-dinucleotide ⇌ H + Nicotinamide-adenine-dinucleotide--reduced + 2-Oxo-3-hydroxy-4-phosphobutanoate in the cytoplasm. Erythronate 4 phosphate 4per dehydrogenase (EC 1.1.1.290), encoded by pdxB.
- Flavin-adenine-dinucleotide-oxidized + H + Nicotinamide-adenine-dinucleotide--reduced → Flavin-adenine-dinucleotide-reduced + Nicotinamide-adenine-dinucleotide in the cytoplasm. FAD reductase (EC 1.5.1.36, 1.5.1.37, 1.5.1.45), encoded by fre.
- Flavin-adenine-dinucleotide-reduced + 2 Fe3 → Flavin-adenine-dinucleotide-oxidized + 2 Fe2 + 2 H in the cytoplasm. Fe III reduction, encoded by fre.
- Flavin-adenine-dinucleotide-oxidized + H + Nicotinamide-adenine-dinucleotide-phosphate--reduced → Flavin-adenine-dinucleotide-reduced + Nicotinamide-adenine-dinucleotide-phosphate in the cytoplasm. FAD reductase (EC 1.5.1.30, 1.5.1.45), encoded by cysI and cysJ.
- H2O + Nicotinamide-adenine-dinucleotide-phosphate → Nicotinamide-adenine-dinucleotide + Phosphate in the cytoplasm. NADP phosphatase (EC 3.1.3.-, 3.1.3.1, 3.1.3.2), no gene assigned.
- H2O + Nicotinamide-adenine-dinucleotide → AMP + 2 H + NMN in the cytoplasm. NAD diphosphatase (EC 3.6.1.22, 3.6.1.9), encoded by ligA or nudC.
- ATP + H + NMN → Nicotinamide-adenine-dinucleotide + Diphosphate in the cytoplasm. nicotinamide nucleotide adenylyltransferase (EC 2.7.7.1, 2.7.7.18), encoded by nadD or nadR.
- ATP + Nicotinamide-adenine-dinucleotide → ADP + H + Nicotinamide-adenine-dinucleotide-phosphate in the cytoplasm. NAD kinase (EC 2.7.1.23), encoded by nadK.
- H2O + Nicotinamide-adenine-dinucleotide → ADPribose + H + Nicotinamide in the cytoplasm. NAD nucleosidase (EC 3.2.2.5, 3.2.2.6, 3.5.1.-), no gene assigned.
- H2O + Nicotinamide → Nicotinate + Ammonium in the cytoplasm. nicotinamidase (EC 3.5.1.19), encoded by pncA.
- ATP + H2O + Nicotinate + 5-Phospho-alpha-D-ribose-1-diphosphate → ADP + Nicotinate-D-ribonucleotide + Phosphate + Diphosphate in the cytoplasm. nicotinic acid mononucleotide pyrophosphorylase (EC 6.3.4.21), encoded by pncB.
- 5-6-Dimethylbenzimidazole + Nicotinate-D-ribonucleotide → N1-5-Phospho-alpha-D-ribosyl-5-6-dimethylbenzimidazole + H + Nicotinate in the cytoplasm. Nicotinate nucleotide dimethylbenzimidazole phosphoribosyltransferase (EC 2.4.2.21), encoded by cobT.
- N1-5-Phospho-alpha-D-ribosyl-5-6-dimethylbenzimidazole + H2O → Phosphate + N1-alpha-D-ribosyl-5-6-dimethylbenzimidazole in the cytoplasm. alpha ribazole 5 phosphate phosphatase (EC 3.1.3.73), encoded by cobC.
- Adenosine-GDP-cobinamide + N1-alpha-D-ribosyl-5-6-dimethylbenzimidazole → Adenosylcobalamin + GMP + H in the cytoplasm. Adenosylcobalamin 5 phosphate synthase (EC 2.7.8.26), encoded by cobS.
- ATP + Cob-I-alamin + H ⇌ Adenosylcobalamin + Inorganic-triphosphate in the cytoplasm. cob I alamin adenosyltransferase (EC 2.5.1.17), encoded by btuR.
- ATP + Cobinamide + H ⇌ Adenosyl-cobinamide + Inorganic-triphosphate in the cytoplasm. Cobinamide adenyltransferase (EC 2.5.1.17), encoded by btuR.
- Adenosyl-cobinamide + ATP → Adenosyl-cobinamide-phosphate + ADP + H in the cytoplasm. Adenosyl cobinamide kinase (EC 2.7.1.156), encoded by cobU.
- Adenosyl-cobinamide-phosphate + GTP + H → Adenosine-GDP-cobinamide + Diphosphate in the cytoplasm. Adenosyl cobinamide phosphate guanyltransferase (EC 2.7.7.62), encoded by cobU.
- 2-Octaprenyl-6-methoxyphenol + 2 ATP + 3 H2O + Nicotinamide-adenine-dinucleotide → 2-Octaprenyl-6-methoxy-1-4-benzoquinol + 2 ADP + 3 H + Nicotinamide-adenine-dinucleotide--reduced + 2 Phosphate in the cytoplasm. 2 octaprenyl 6 methoxyphenol hydroxylase anaerobic, no gene assigned.
- H + Nicotinamide-adenine-dinucleotide--reduced + Riboflavin → Nicotinamide-adenine-dinucleotide + Reduced-riboflavin in the cytoplasm. flavin reductase NAD (EC 1.5.1.36, 1.5.1.41), encoded by fre.
- 2-Octaprenylphenol + 2 ATP + 3 H2O + Nicotinamide-adenine-dinucleotide → 2-Octaprenyl-6-hydroxyphenol + 2 ADP + 3 H + Nicotinamide-adenine-dinucleotide--reduced + 2 Phosphate in the cytoplasm. 2 Octaprenylphenol hydroxylase anaerobic, no gene assigned.
- FMN + H + Nicotinamide-adenine-dinucleotide--reduced → Reduced-FMN + Nicotinamide-adenine-dinucleotide in the cytoplasm. FMN reductase (EC 1.5.1.-, 1.5.1.36, 1.5.1.39), encoded by ssuE or fre.
- Nicotinamide-adenine-dinucleotide + Pyridoxine-5-phosphate → H + Nicotinamide-adenine-dinucleotide--reduced + Pyridoxal-5-phosphate in the cytoplasm. pyridoxine 5 phosphate oxidase anaerboic, no gene assigned.
- 1-hydroxy-2-methyl-2-E-butenyl-4-diphosphate + H + Nicotinamide-adenine-dinucleotide--reduced → H2O + Isopentenyl-diphosphate + Nicotinamide-adenine-dinucleotide in the cytoplasm. 1 hydroxy 2 methyl 2 E butenyl 4 diphosphate reductase ipdp (EC 1.17.1.2), encoded by ispH.
- Isopentenyl-diphosphate ⇌ Dimethylallyl-diphosphate in the cytoplasm. isopentenyl diphosphate D isomerase (EC 5.3.3.2), encoded by idi.
- Farnesyl-diphosphate + 8 Isopentenyl-diphosphate → 8 Diphosphate + Undecaprenyl-diphosphate in the cytoplasm. Undecaprenyl diphosphate synthase (EC 2.5.1, 2.5.1.31, 2.5.1.), encoded by ispU.
- 1-deoxy-D-xylulose-5-phosphate + Nicotinamide-adenine-dinucleotide + O-Phospho-4-hydroxy-L-threonine → CO2 + 2 H2O + H + Nicotinamide-adenine-dinucleotide--reduced + Pyridoxine-5-phosphate + Phosphate in the cytoplasm. Pyridoxine 5 phosphate synthase, encoded by pdxA and pdxJ.
- O2 + Pyridoxine-5-phosphate → Hydrogen-peroxide + Pyridoxal-5-phosphate in the cytoplasm. pyridoxine 5 phosphate oxidase (EC 1.4.3.5), encoded by pdxH.
- D-Alanine + Pyridoxal-5-phosphate → Pyridoxamine-5-phosphate + Pyruvate in the cytoplasm. D alanine transaminase, encoded by glyA or ltaE.
- H2O + Pyridoxamine-5-phosphate → Phosphate + Pyridoxamine in the cytoplasm. hypothetical enyme (EC 3.1.3.74), no gene assigned.
- ATP + Pyridoxamine → ADP + H + Pyridoxamine-5-phosphate in the cytoplasm. pyridoxamine kinase (EC 2.7.1.35), encoded by pdxK.
- H2O + O2 + Pyridoxamine-5-phosphate → Hydrogen-peroxide + Ammonium + Pyridoxal-5-phosphate in the cytoplasm. pyridoxamine 5 phosphate oxidase (EC 1.4.3.5), encoded by pdxH.
- L-Alanine + Pyridoxal-5-phosphate → Pyridoxamine-5-phosphate + Pyruvate in the cytoplasm. alanine transaminase, encoded by ltaE or glyA.
- H2O + Pyridoxal-5-phosphate → Phosphate + Pyridoxal in the cytoplasm. Pyridoxal 5 phosphate phosphatase (EC 3.1.3.74), no gene assigned.
- ATP + Pyridoxal → ADP + H + Pyridoxal-5-phosphate in the cytoplasm. pyridoxal kinase (EC 2.7.1.35), encoded by pdxK or pdxY.
- H2O + Pyridoxine-5-phosphate → Phosphate + Pyridoxine in the cytoplasm. Pyridoxine 5 phosphate phosphatase (EC 3.1.3.74), no gene assigned.
- ATP + Pyridoxine → ADP + H + Pyridoxine-5-phosphate in the cytoplasm. pyridoxine kinase (EC 2.7.1.35), encoded by pdxK.
- dihydrosirohydrochlorin + Nicotinamide-adenine-dinucleotide → H + Nicotinamide-adenine-dinucleotide--reduced + sirohydrochlorin in the cytoplasm. sirohydrochlorin dehydrogenase NAD (EC 1.3.1.76), encoded by cysG.
- Fe2 + sirohydrochlorin → 3 H + Siroheme in the cytoplasm. sirohydrochlorin ferrochetalase (EC 4.99.1.4), encoded by cysG.
- H2O + NMN → Ammonium + Nicotinate-D-ribonucleotide in the cytoplasm. nicotinamide nucleotide amidase (EC 3.5.1.42), no gene assigned.
- H2O + NMN → H + Nicotinamide + alpha-D-Ribose-5-phosphate in the cytoplasm. NMN nucleosidase (EC 3.2.2.14), no gene assigned.
- Fe2 + Protoporphyrin → 2 H + Protoheme in the cytoplasm. Ferrochelatase (EC 4.99.1.1), encoded by hemH.
- L-Glutamate + 2-Oxo-3-hydroxy-4-phosphobutanoate ⇌ 2-Oxoglutarate + O-Phospho-4-hydroxy-L-threonine in the cytoplasm. O Phospho 4 hydroxy L threonine2 oxoglutarate aminotransferase (EC 2.6.1.52), encoded by serC.
- H2O + O-Phospho-4-hydroxy-L-threonine → 4-Hydroxy-L-threonine + Phosphate in the cytoplasm. 4 Hydroxy L threonine synthase (EC 4.2.3, 4.2.3.1), encoded by thrC.
- ATP + L-Cysteine + 1-deoxy-D-xylulose-5-phosphate + L-Tyrosine → 4-Hydroxy-benzyl-alcohol + 4-Methyl-5-2-phosphoethyl-thiazole + L-Alanine + AMP + CO2 + H2O + H + Diphosphate in the cytoplasm. thiazole phosphate synthesis, encoded by iscS and thiF and (thiH and thiG) and thiI and thiS.
- H2O + Thiamine-diphosphate → H + Phosphate + Thiamin-monophosphate in the cytoplasm. thiamin pyrophosphatase (EC 3.6.1, 3.6.1.-, 3.6.1.15), encoded by nudJ.
- ATP + L-Cysteine + L-Glutamate → ADP + gamma-L-Glutamyl-L-cysteine + H + Phosphate in the cytoplasm. gamma glutamylcysteine synthetase (EC 6.3.2.2), encoded by gshA.
- ATP + gamma-L-Glutamyl-L-cysteine + Glycine → ADP + Reduced-glutathione + H + Phosphate in the cytoplasm. glutathione synthetase (EC 6.3.2.3), encoded by gshB.
- ATP + L-Glutamate + tRNA-Glu → AMP + L-Glutamyl-tRNA-Glu + Diphosphate in the cytoplasm. Glutamyl tRNA synthetase (EC 6.1.1, 6.1.1.17, 6.1.1.24), encoded by gltX.
- L-Glutamyl-tRNA-Glu + H + Nicotinamide-adenine-dinucleotide-phosphate--reduced → L-Glutamate-1-semialdehyde + Nicotinamide-adenine-dinucleotide-phosphate + tRNA-Glu in the cytoplasm. glutamyl tRNA reductase (EC 1.2.1.70), encoded by hemA.
- L-Glutamate-1-semialdehyde ⇌ 5-Amino-4-oxopentanoate in the cytoplasm. glutamate 1 semialdehyde aminotransferase (EC 5.4.3.8), encoded by hemL.
- 2 5-Amino-4-oxopentanoate → 2 H2O + H + Porphobilinogen in the cytoplasm. porphobilinogen synthase (EC 4.2.1.24), encoded by hemB.
- H2O + 4 Porphobilinogen → Hydroxymethylbilane + 4 Ammonium in the cytoplasm. hydroxymethylbilane synthase (EC 2.5.1.61, 4.3.1.8), encoded by hemC.
- Hydroxymethylbilane → H2O + Uroporphyrinogen-III in the cytoplasm. uroporphyrinogen III synthase (EC 4.2.1.75), encoded by hemD.
- 2 S-Adenosyl-L-methionine + Uroporphyrinogen-III → 2 S-Adenosyl-L-homocysteine + dihydrosirohydrochlorin + H in the cytoplasm. uroporphyrinogen methyltransferase (EC 2.1.1.107), encoded by hemX or cysG.
- 4 H + Uroporphyrinogen-III → 4 CO2 + Coproporphyrinogen-III in the cytoplasm. uroporphyrinogen decarboxylase uroporphyrinogen III (EC 4.1.1.37), encoded by hemE.
- Coproporphyrinogen-III + 2 H + O2 → 2 CO2 + 2 H2O + Protoporphyrinogen-IX in the cytoplasm. coproporphyrinogen oxidase O2 required (EC 1.3.3.3), encoded by hemF.
- 1.5 O2 + Protoporphyrinogen-IX → 3 H2O + Protoporphyrin in the cytoplasm. protoporphyrinogen oxidase aerobic (EC 1.3.3.4), encoded by hemG.
- 3 Fumarate + Protoporphyrinogen-IX → Protoporphyrin + 3 Succinate in the cytoplasm. protoporphyrinogen oxidase anaerobic (EC 1.3.3.4), encoded by hemG.
- 2 S-Adenosyl-L-methionine + Coproporphyrinogen-III → 2 CO2 + 2 5-Deoxyadenosine + 2 L-Methionine + Protoporphyrinogen-IX in the cytoplasm. Oxygen Independent coproporphyrinogen III oxidase (EC 1.3.98.3, 1.3.99.22), encoded by hemN.
- L-Aspartate + H → beta-Alanine + CO2 in the cytoplasm. aspartate 1 decarboxylase (EC 4.1.1.11, 4.1.1.15), encoded by panD.
- beta-Alanine + ATP + R-Pantoate → AMP + H + R-Pantothenate + Diphosphate in the cytoplasm. pantothenate synthase (EC 6.3.2.1), encoded by panC.
- ATP + R-Pantothenate → D-4-Phosphopantothenate + ADP + H in the cytoplasm. pantothenate kinase (EC 2.7.1.33), encoded by coaA.
- D-4-Phosphopantothenate + CTP + L-Cysteine → N--R-4-Phosphopantothenoyl-L-cysteine + CMP + H + Diphosphate in the cytoplasm. phosphopantothenate cysteine ligase (EC 6.3.2.5), encoded by dfp.
- N--R-4-Phosphopantothenoyl-L-cysteine + H → CO2 + Pantetheine-4-phosphate in the cytoplasm. phosphopantothenoylcysteine decarboxylase (EC 4.1.1.36), encoded by dfp.
- ATP + H + Pantetheine-4-phosphate → Dephospho-CoA + Diphosphate in the cytoplasm. pantetheine phosphate adenylyltransferase (EC 2.7.7.3), encoded by coaD.
- ATP + Dephospho-CoA → ADP + Coenzyme-A + H in the cytoplasm. dephospho CoA kinase (EC 2.7.1.24), encoded by coaE.
- ATP + Dephospho-CoA → 2--5--triphosphoribosyl-3-dephospho-CoA + Adenine in the cytoplasm. triphosphoribosyl dephospho CoA synthase (EC 2.4.2.52), encoded by citG.
- L-Aspartate + Ubiquinone-8 → H + Iminoaspartate + Ubiquinol-8 in the cytoplasm. L aspartate oxidase, encoded by nadB.
- Dihydroxyacetone-phosphate + Iminoaspartate → 2 H2O + Phosphate + Quinolinate in the cytoplasm. quinolinate synthase (EC 2.5.1.72), encoded by nadA.
- 2 H + 5-Phospho-alpha-D-ribose-1-diphosphate + Quinolinate → CO2 + Nicotinate-D-ribonucleotide + Diphosphate in the cytoplasm. nicotinate nucleotide diphosphorylase carboxylating (EC 2.4.2.19), encoded by nadC.
- L-Aspartate + Menaquinone-8 → H + Iminoaspartate + Menaquinol-8 in the cytoplasm. L aspartate oxidase, encoded by nadB.
- L-Aspartate + Fumarate → H + Iminoaspartate + Succinate in the cytoplasm. L aspartate oxidase (EC 1.5.99), encoded by nadB.
- L-Aspartate + O2 → Hydrogen-peroxide + H + Iminoaspartate in the cytoplasm. L aspartate oxidase (EC 1.4.3.16), encoded by nadB.
- d-biotin-d-sulfoxide + H + Nicotinamide-adenine-dinucleotide-phosphate--reduced → Biotin + H2O + Nicotinamide-adenine-dinucleotide-phosphate in the cytoplasm. Biotin sulfoxide reductase (EC 1.-.-.-), encoded by bisC.
- chorismate → 4-Hydroxybenzoate + Pyruvate in the cytoplasm. Chorismate pyruvate lyase (EC 4.1.3.40), encoded by ubiC.
- D-Ribulose-5-phosphate → 3-4-dihydroxy-2-butanone-4-phosphate + Formate + H in the cytoplasm. 3 4 Dihydroxy 2 butanone 4 phosphate synthase (EC 4.1.99.12), encoded by ribB.
- 4-1-D-Ribitylamino-5-aminouracil + 3-4-dihydroxy-2-butanone-4-phosphate → 6-7-Dimethyl-8-1-D-ribityl-lumazine + 2 H2O + Phosphate in the cytoplasm. riboflavin synthase (EC 2.5.1.78, 2.5.1.9), encoded by ribC.
- 2 6-7-Dimethyl-8-1-D-ribityl-lumazine → 4-1-D-Ribitylamino-5-aminouracil + Riboflavin in the cytoplasm. riboflavin synthase (EC 2.5.1.9), encoded by ribE.
- H + Nicotinamide-adenine-dinucleotide-phosphate--reduced + Riboflavin → Nicotinamide-adenine-dinucleotide-phosphate + Reduced-riboflavin in the cytoplasm. flavin reductase (EC 1.5.1.30, 1.5.1.41), encoded by (cysI and cysJ) or fre.
- ATP + Riboflavin → ADP + FMN + H in the cytoplasm. riboflavin kinase (EC 2.7.1.26), encoded by ribF.
- ATP + FMN + H → Flavin-adenine-dinucleotide-oxidized + Diphosphate in the cytoplasm. FMN adenylyltransferase (EC 2.7.7.2), encoded by ribF.
- FMN + H + Nicotinamide-adenine-dinucleotide-phosphate--reduced → Reduced-FMN + Nicotinamide-adenine-dinucleotide-phosphate in the cytoplasm. FMN reductase (EC 1.5.1.-, 1.5.1.38, 1.5.1.39), encoded by ssuE or (cysI and cysJ) or fre.
- 2-3-dihydroxybenzoylserine + H2O → 2-3-Dihydroxybenzoate + L-Serine in the cytoplasm. 2 3 dihydroxybenzoylserine hydrolase, no gene assigned.
- ATP + H + L-Serine ⇌ Diphosphate + L-seryl-AMP in the cytoplasm. L seryl adenylate synthase, encoded by entF.
- ATP + 1-deoxy-D-xylulose → ADP + 1-deoxy-D-xylulose-5-phosphate + H in the cytoplasm. 1 Deoxy D xylulose kinase (EC 2.7.1), encoded by xylB.
- ATP + GDP → AMP + H + Guanosine-3-5-bis-diphosphate in the cytoplasm. GDP diphosphokinase (EC 2.7.6.5), encoded by relA or spoT.
- H2O + Guanosine-3-5-bis-diphosphate → GDP + Diphosphate in the cytoplasm. guanosine 3 5 bis diphosphate 3 diphosphatase (EC 3.1.7.2), encoded by spoT.
- Reduced-glutathione + H2O → Cys-Gly + L-Glutamate in the periplasm. glutathione hydralase periplasmic (EC 3.4.19, 3.4.19.13), encoded by ggt.
- GTP + H2O → 2-Amino-4-hydroxy-6-erythro-1-2-3-trihydroxypropyl-dihydropteridine-triphosphate + Formate + H in the cytoplasm. GTP cyclohydrolase I (EC 3.5.4.16), encoded by folE.
- 2-Amino-4-hydroxy-6-erythro-1-2-3-trihydroxypropyl-dihydropteridine-triphosphate ⇌ dihydromonapterin-triphosphate in the cytoplasm. dihydroneopterin triphosphate 2 epimerase (EC 5.1.99.), encoded by folX.
- 2-Amino-4-hydroxy-6-erythro-1-2-3-trihydroxypropyl-dihydropteridine-triphosphate + H2O → Dihydroneopterin-monophosphate + H + Diphosphate in the cytoplasm. Dihydroneopterin triphosphate pyrophosphatase (EC 3.6.1.67), encoded by nudB or mutT.
- Dihydroneopterin-monophosphate + H2O → Dihydroneopterin + Phosphate in the cytoplasm. Dihydroneopterin monophosphate dephosphorylase (EC 3.6.1, 3.6.1.-), no gene assigned.
- Dihydroneopterin → 6-hydroxymethyl-dihydropterin + Glycolaldehyde in the cytoplasm. dihydroneopterin aldolase, encoded by folB.
- 6-hydroxymethyl-dihydropterin + ATP → 6-hydroxymethyl-dihydropterin-pyrophosphate + AMP + H in the cytoplasm. 6 hydroxymethyl dihydropterin pyrophosphokinase (EC 2.7.6.3), encoded by folK.
- GTP + 3 H2O → 2-5-Diamino-6-ribosylamino-4-3H-pyrimidinone-5-phosphate + Formate + 2 H + Diphosphate in the cytoplasm. GTP cyclohydrolase II 25drapp (EC 3.5.4.25), encoded by ribA.
- 2-5-Diamino-6-ribosylamino-4-3H-pyrimidinone-5-phosphate + H2O + H → 5-Amino-6-5-phosphoribosylamino-uracil + Ammonium in the cytoplasm. diaminohydroxyphosphoribosylaminopryrimidine deaminase 25drapp (EC 3.5.4.26), encoded by ribD.
- 5-Amino-6-5-phosphoribosylamino-uracil + H + Nicotinamide-adenine-dinucleotide-phosphate--reduced → 5-Amino-6-5-phosphoribitylamino-uracil + Nicotinamide-adenine-dinucleotide-phosphate in the cytoplasm. 5 amino 6 5 phosphoribosylamino uracil reductase (EC 1.1.1.193), encoded by ribD.
- 5-Amino-6-5-phosphoribitylamino-uracil + H2O → 4-1-D-Ribitylamino-5-aminouracil + Phosphate in the cytoplasm. pyrimidine phosphatase (EC 3.1.3.-, 3.1.3.104), no gene assigned.
- ATP + GTP → AMP + Guanosine-3-diphosphate-5-triphosphate + H in the cytoplasm. GTP diphosphokinase (EC 2.7.6.5), encoded by relA.
- Guanosine-3-diphosphate-5-triphosphate + H2O → H + Phosphate + Guanosine-3-5-bis-diphosphate in the cytoplasm. guanosine 5 triphosphate 3 diphosphate diphosphatase (EC 3.6.1.11, 3.6.1.40), encoded by gpp.
- 4-Methyl-5-2-hydroxyethyl-thiazole + ATP → 4-Methyl-5-2-phosphoethyl-thiazole + ADP + H in the cytoplasm. hydroxyethylthiazole kinase (EC 2.7.1.50), encoded by thiM.
- 4-Amino-5-hydroxymethyl-2-methylpyrimidine + ATP → 4-Amino-2-methyl-5-phosphomethylpyrimidine + ADP + H in the cytoplasm. hydroxymethylpyrimidine kinase ATP (EC 2.7.1.49), encoded by thiD or pdxK.
- chorismate ⇌ Isochorismate in the cytoplasm. isochorismate synthase (EC 5.4.4.2), encoded by menF.
- H2O + Isochorismate → 2-3-Dihydro-2-3-dihydroxybenzoate + Pyruvate in the cytoplasm. isochorismatase (EC 3.3.2.1), encoded by entB.
- chorismate → Isochorismate in the cytoplasm. Isochorismate Synthase, encoded by entC.
- 3-Methyl-2-oxobutanoate + H2O + 5-10-Methylenetetrahydrofolate → 2-Dehydropantoate + 5-6-7-8-Tetrahydrofolate in the cytoplasm. 3 methyl 2 oxobutanoate hydroxymethyltransferase (EC 2.1.2.11), encoded by panB.
- 2-Dehydropantoate + H + Nicotinamide-adenine-dinucleotide-phosphate--reduced → Nicotinamide-adenine-dinucleotide-phosphate + R-Pantoate in the cytoplasm. 2 dehydropantoate 2 reductase (EC 1.1.1.169), encoded by panE or ilvC.
- ATP + Deamino-NAD + Ammonium → AMP + H + Nicotinamide-adenine-dinucleotide + Diphosphate in the cytoplasm. NAD synthase nh3 (EC 6.3.1.5, 6.3.5.1), encoded by nadE.
- ATP + Thiamin → ADP + H + Thiamin-monophosphate in the cytoplasm. thiamine kinase (EC 2.7.1.89), encoded by thiK.